Maff: innate immunity interactions
Curated in InnateDB. Organism: Mus musculus.

- Maff interacts with Il6 (physical association; Il6 dna). chromatin immunoprecipitation assay, bone marrow macrophage, femur, PMID 24994901